NEK7 (Homo sapiens): relations recorded in PhosphoSitePlus

NEK7 controls phosphorylation of KIF11 [PMID 20860994, 21642957, 21712546, 23186163, 23312004, 23749302 and 7 more]; KIF14 [PMID 21712546, 25159151, 28630147]; TERF1 [PMID 28216227].
NEK7 has its phosphorylation controlled by NEK9 [PMID 12840024, 18452278, 18691976, 19369195, 19690332, 20071362 and 9 more]; PLK4 [PMID 18669648, 18691976, 23186163, 23749302, 25159151, 31762063].
NEK7 has its state changed by NEK9 [PMID 12840024, 18452278, 18691976, 19369195, 19690332, 19941817 and 10 more].